Ligand: [111In,90Y]DOTA-OC
Type: peptide

Targets:
1. SST2 receptor [SSTR2] (agonist, full agonist; pIC50 7.7; human; PMID 12937948)
2. SST3 receptor [SSTR3] (agonist, full agonist; pIC50 7.6; human; PMID 12937948)
3. SST5 receptor [SSTR5] (agonist, full agonist; pIC50 7.2; human; PMID 12937948)